EC 5.4.99.14: 4-Carboxymethyl-4-methylbutenolide mutase (BRENDA)
Reaction: 4-carboxymethyl-4-methylbut-2-en-1,4-olide = 4-Carboxymethyl-3-methylbut-2-en-1,4-olide
Class: Isomerases > Intramolecular transferases > Transferring other groups
Synonyms: 4-Methyl-3-enelactone methyl isomerase, 4-Methylmuconolactone methylisomerase, Isomerase, 4-methyl-2-enelactone, methymuconolactone isomerase, MLMI, MmlJ
KEGG pathways: Microbial metabolism in diverse environments
MetaCyc pathways: 4-methylcatechol degradation (ortho cleavage)

Bruce, N.C.; Cain, R.B. beta-Methylmuconolactone, a key intermediate in the dissimilation of methylaromatic compounds by a modified 3-oxoadipate pathway evolved in nocardioform actinomycetes (1988), FEMS Microbiol. Lett., 50, 233-239.
Organisms: Gordonia rubripertincta, Gordonia rubripertincta N657, Rhodococcus rhodochrous, Rhodococcus rhodochrous N5, Rhodococcus ruber, Rhodococcus ruber N75, Rhodococcus sp.
Protein: N657 [Gordonia rubripertincta, Gordonia rubripertincta N657]; N5 [Rhodococcus rhodochrous, Rhodococcus rhodochrous N5]; N75 [Rhodococcus ruber, Rhodococcus ruber N75]; strains BCN1, BCN2 and 4PH1 [Rhodococcus sp.]
Substrates and products: 4-Carboxymethyl-4-methylbut-2-en-1,4-olide -> 4-Carboxymethyl-3-methylbut-2-en-1,4-olide [Rhodococcus rhodochrous, Rhodococcus sp., Gordonia rubripertincta, Rhodococcus ruber, Rhodococcus rhodochrous N5, Gordonia rubripertincta N657, Rhodococcus ruber N75]
Source tissue: culture condition:p-toluate-grown cell [Rhodococcus rhodochrous, Rhodococcus sp., Gordonia rubripertincta, Rhodococcus ruber]

Bruce, N.C.; Cain, R.B.; Pieper, D.H.; Engesser, K.H. Purification and characterization of 4-methylmuconolactone methyl-isomerase, a novel enzyme of the modified 3-oxoadipate pathway in nocardioform actinomycetes (1989), Biochem. J., 262, 303-312.
Organisms: Rhodococcus rhodochrous, Rhodococcus rhodochrous N75
Protein: N75 [Rhodococcus rhodochrous, Rhodococcus rhodochrous N75]
Reaction and mechanism: 4-Carboxymethyl-4-methylbut-2-en-1,4-olide = 4-carboxymethyl-3-methylbut-2-en-1,4-olide (isomerization does not involve actual methyl migration, but proceeds via the 1-methylbislactone) [Rhodococcus rhodochrous]
Substrates and products: 1-Methylbislactone -> 4-Carboxymethyl-3-methylbut-2-en-1,4-olide [Rhodococcus rhodochrous, Rhodococcus rhodochrous N75]; 4-Carboxymethyl-4-methylbut-2-en-1,4-olide -> 4-Carboxymethyl-3-methylbut-2-en-1,4-olide (highly specific, accepts only (+)-(4S)-4-methylmuconolactone, i.e. 4-carboxymethyl-4-methylbut-2-en-1,4-olide and the putative reaction intermediate 1-methylbislactone; product: i.e. (-)-(4S)-3-methylmuconolactone) [Rhodococcus rhodochrous, Rhodococcus rhodochrous N75]
Inhibitors (-): (+)-muconolactone [Rhodococcus rhodochrous]; (-)1-Methyl-8-bromobislactone (weak) [Rhodococcus rhodochrous]; 2-Bromo-4-methylbutan-1,4-olide (weak) [Rhodococcus rhodochrous]; 2-Bromobutan-1,4-olide [Rhodococcus rhodochrous]; 2-Methylbutan-1,4-olide [Rhodococcus rhodochrous]; 4-Methylbut-3-en-1,4-olide (angelicalactone) [Rhodococcus rhodochrous]; 4-methylbutan-1,4-olide [Rhodococcus rhodochrous]; AgNO3 [Rhodococcus rhodochrous]; CuSO4 [Rhodococcus rhodochrous]; HgCl2 [Rhodococcus rhodochrous]; EDTA [Rhodococcus rhodochrous]; PCMB [Rhodococcus rhodochrous]
KM: 0.17 mM for 1-methyl-bislactone [Rhodococcus rhodochrous]; 0.23 mM for 4-carboxymethyl-4-methylbut-2-en-1,4-olide [Rhodococcus rhodochrous]
Specific activity: 785 µmol/min/mg [Rhodococcus rhodochrous]
Localisation: soluble [Rhodococcus rhodochrous]
Source tissue: culture condition:p-toluate-grown cell [Rhodococcus rhodochrous]
Subunits: tetramer (4 * 17000, Rhodococcus rhodochrous, SDS-PAGE) [Rhodococcus rhodochrous]
Molecular weight: 17000 Da (4 * 17000, Rhodococcus rhodochrous, SDS-PAGE) [Rhodococcus rhodochrous]; 75500 Da (Rhodococcus rhodochrous, gel filtration) [Rhodococcus rhodochrous]
pH optimum: 7 [Rhodococcus rhodochrous]
pH range: 6-8.5 (active in this range, rapid decrease of activity above pH 8.5) [Rhodococcus rhodochrous]
Temperature optimum: 30 °C (assay at) [Rhodococcus rhodochrous]
Storage: -30°C, slow loss of activity on prolonged storage [Rhodococcus rhodochrous]
Purification: N75 [Rhodococcus rhodochrous]

Pieper, D.H.; Stadler-Fritzsche, K.; Knackmuss, H.J.; Engesser, K.H.; Bruce, N.C.; Cain, R.B. Purification and characterization of 4-methylmuconolactone methylisomerase, a novel enzyme of the modified 3-oxoadipate pathway in the gram-negative bacterium Alcaligenes eutrophus JMP 134 (1990), Biochem. J., 271, 529-534.
Organisms: Cupriavidus necator
Protein: basonym Alcaligenes eutrophus; JMP 134, cloned into Pseudomonas sp. B13 FR1
Reaction and mechanism: 4-Carboxymethyl-4-methylbut-2-en-1,4-olide = 4-carboxymethyl-3-methylbut-2-en-1,4-olide (mechanism)
Natural substrates and products: 4-Carboxymethyl-4-methylbut-2-en-1,4-olide -> ? (enzyme of the modified 3-oxoadipate pathway in the Gram-negative bacterium Alcaligenes eutrophus JMP 134)
Substrates and products: 1-Methylbislactone -> 4-Carboxymethyl-3-methylbut-2-en-1,4-olide (i.e. 1-methyl-3,7-dioxo-2,6-dioxabicyclo[3.3.0]octane); 4-Carboxymethyl-4-methylbut-2-en-1,4-olide -> 4-Carboxymethyl-3-methylbut-2-en-1,4-olide; not: isomeric methyl-substituted 4-carboxymethylbut-2-en-4-olides
Inhibitors (-): 2,4-dimethyl-2-enelactone (weak); 2-Methyl-2-enelactone (weak); 3-methyl-2-enelactone (weak); 4-carboxymethylbut-2-en-4-olide; 4-methyl-2-enelactone (weak); CuSO4; not: isomeric methyl-substituted 4-carboxymethylbut-2-en-4-olides; NEM; PCMB; trans-dienelactone (weak)
KM: 0.028 mM for 1-methyl-3,7-dioxo-2,6-dioxabicyclo[3.3.0]octane; 0.176 mM for 4-carboxymethyl-4-methylbut-2-en-1,4-olide
kcat: 3.75 s-1 for 1-methyl-3,7-dioxo-2,6-dioxabicyclo[3.3.0]octane; 98.5 s-1 for 4-carboxymethyl-4-methylbut-2-en-1,4-olide
Specific activity: 45.2 µmol/min/mg
Subunits: monomer (1 * 40000, Alcaligenes eutrophus (JMP 134, cloned into Pseudomonas sp. B13 FR1), SDS-PAGE)
Molecular weight: 40000 Da (1 * 40000, Alcaligenes eutrophus (JMP 134, cloned into Pseudomonas sp. B13 FR1), SDS-PAGE)
Temperature optimum: 25 °C (assay at)
Stability: Chelating agents like EDTA or thiol-group modifying reagents like DTT stabilize
Storage: 4°C or -20°C, highly purified enzyme is rather unstable; 4°C, 24 h, 10% loss of activity, highly purified enzyme, 5% loss of activity with addition of chelating agents like EDTA or thiol-group modifying reagents like DTT
Purification: JMP 134, cloned into Pseudomonas sp. B13 FR1

Marin, M.; Perez-Pantoja, D.; Donoso, R.; Wray, V.; Gonzalez, B.; Pieper, D.H. Modified 3-oxoadipate pathway for the biodegradation of methylaromatics in Pseudomonas reinekei MT1 (2010), J. Bacteriol., 192, 1543-1552.
Organisms: Pseudomonas reinekei
Substrates and products: 3-methylmuconolactone -> 4-methyl-3-oxoadipate enollactone; 4-Carboxymethyl-4-methylbut-2-en-1,4-olide -> 4-Carboxymethyl-3-methylbut-2-en-1,4-olide
Purification: MonoQ column chromatography
Names used: 4-Methylmuconolactone methylisomerase; methymuconolactone isomerase; MmlJ

Marin, M.; Heinz, D.W.; Pieper, D.H.; Klink, B.U. Crystal structure and catalytic mechanism of 4-methylmuconolactone methylisomerase (2009), J. Biol. Chem., 284, 32709-32716.
Organisms: Pseudomonas reinekei
Protein: mmlI (C5MR76)
Substrates and products: (4S)-4-methylmuconolactone -> (4S)-3-methylmuconolactone; 1-methylbis-lactone -> ?; 4-Carboxymethyl-4-methylbut-2-en-1,4-olide -> 4-Carboxymethyl-3-methylbut-2-en-1,4-olide; activity with 3-methyl-cis,cis-muconate is below the detection limit
Inhibitors (-): 4-chloromercuribenzoate (remaining activity of 6% after incubation with 0.02 mM 4-chloromercuribenzoate for 30 min)
KM: 0.045 mM for (4S)-4-methylmuconolactone (mutant enzyme Y39F, in phosphate buffer, 50 mM, pH 7.3); 0.052 mM for (4S)-4-methylmuconolactone (wild type enzyme, in phosphate buffer, 50 mM, pH 7.3); 0.0972 mM for (4S)-4-methylmuconolactone (mutant enzyme C67S, in phosphate buffer, 50 mM, pH 7.3); 0.4583 mM for (4S)-4-methylmuconolactone (mutant enzyme H52A, in phosphate buffer, 50 mM, pH 7.3)
kcat: 5.8 s-1 for (4S)-4-methylmuconolactone (mutant enzyme Y39F, in phosphate buffer, 50 mM, pH 7.3); 7.3 s-1 for (4S)-4-methylmuconolactone (mutant enzyme C67S, in phosphate buffer, 50 mM, pH 7.3); 24.2 s-1 for (4S)-4-methylmuconolactone (wild type enzyme, in phosphate buffer, 50 mM, pH 7.3); 47.2 s-1 for (4S)-4-methylmuconolactone (mutant enzyme H52A, in phosphate buffer, 50 mM, pH 7.3)
kcat/KM: 100 mM-1 s-1 for (4S)-4-methylmuconolactone (mutant enzyme C67S, in phosphate buffer, 50 mM, pH 7.3); 100 mM-1 s-1 for (4S)-4-methylmuconolactone (mutant enzyme H52A, in phosphate buffer, 50 mM, pH 7.3); 100 mM-1 s-1 for (4S)-4-methylmuconolactone (mutant enzyme Y39F, in phosphate buffer, 50 mM, pH 7.3); 500 mM-1 s-1 for (4S)-4-methylmuconolactone (wild type enzyme, in phosphate buffer, 50 mM, pH 7.3)
Specific activity: 28.8 µmol/min/mg (toward 1-methylbis-lactone, in phosphate buffer, 50 mM, pH 7.3); 57.3 µmol/min/mg (toward (4S)-4-methylmuconolactone, in phosphate buffer, 50 mM, pH 7.3)
Variants: C67S (incubation of variant C67S with 4-chloromercuribenzoate does not significantly decrease its activity (above 65% of activity remaining after a 30-min incubation)); H26A (the mutant shows a marked decrease in catalytic activity (kcat) by two orders of magnitude); H52A (the mutation results in an increase in Km by a factor of 9, but only a small change in kcat); Y39F (the mutant displays reduced activity compared to the wild type enzyme)
Subunits: homodimer (x-ray crystallography)
pH optimum: 6.3-6.5
Crystal structure: in complex with (4S)-4-methylmuconolactone and (4S)-3-methylmuconolactone, sitting drop vapor diffusion method, at 19°C, using 25% (w/v) polyethylene glycol 1500, 0.1 M MMT buffer, pH 5 (DL-malic acid, MES, and Tris base in a 1:2:2 molar ratio)
Cloning: expressed in Escherichia coli JM109 cells
Purification: Strep-Tactin-Sepharose column chromatography
Names used: 4-Methylmuconolactone methylisomerase; MLMI

Erb, R.W.; Timmis, K.N.; Pieper, D.H. Characterization of a gene cluster from Ralstonia eutropha JMP134 encoding metabolism of 4-methylmuconolactone (1998), Gene, 206, 53-62.
Organisms: Cupriavidus necator, Cupriavidus necator JMP 134-1
Protein: mmlI (O51799) (gene mmlI) [Cupriavidus necator, Cupriavidus necator JMP 134-1]
Natural substrates and products: 4-methyl-muconolactone <=> 3-methyl-muconolactone [Cupriavidus necator, Cupriavidus necator JMP 134-1]
Substrates and products: (4R,5R)-5-chloro-3-methylmuconolactone <=> trans-3-methyldienelactone [Cupriavidus necator, Cupriavidus necator JMP 134-1]; (4S,5S)-5-chloro-3-methylmuconolactone <=> trans-3-methyldienelactone [Cupriavidus necator, Cupriavidus necator JMP 134-1]
Inhibitors (-): 4-chloromercuribenzoate (inhibition is reversible by DTT) [Cupriavidus necator]; Cu2+ [Cupriavidus necator]; no inhibition by EDTA [Cupriavidus necator]
Function: physiological function (the enzyme is involved in the modified ortho-cleavage pathway and methylmuconolactone degradation of Ralstonia eutropha strain JMP134) [Cupriavidus necator]
Subunits: homodimer (2 * 12900, about, sequence calculation) [Cupriavidus necator]
Molecular weight: 12900 Da (2 * 12900, about, sequence calculation) [Cupriavidus necator]; 25000 Da (gel filtration) [Cupriavidus necator]
pH optimum: 7.5 (assay at) [Cupriavidus necator]
Temperature optimum: 25 °C (assay at) [Cupriavidus necator]
Cloning: gene mmlI, DNA and amino acid sequence determination and analysis, expression in Escherichia coli strain BL21(DE3) [Cupriavidus necator]
Names used: 4-Methylmuconolactone methylisomerase [Cupriavidus necator]; MLMI [Cupriavidus necator]